RAP2C: pathway-derived functional interactions
Reactome functional interaction network. Organism: Homo sapiens.

RAP2C is acted on by [catalysis] BCAR1, CRKL, RAPGEF1.